Organism: Geotalea daltonii (strain DSM 22248 / JCM 15807 / FRC-32) (Geobacter daltonii)

Member: tRNA-cytidine(32) 2-sulfurtransferase, gene ttcA (Geob_0916), UniProt B9M1Y2, EC 2.8.1.-
  cytidine(32) in tRNA + S-sulfanyl-L-cysteinyl-[cysteine desulfurase] + AH2 + ATP => 2-thiocytidine(32) in tRNA + L-cysteinyl-[cysteine desulfurase] + A + AMP + diphosphate + H(+) [RHEA:57048]
  Cofactors: Mg(2+), [4Fe-4S] cluster
  Location: Cytoplasm
  Function: Catalyzes the ATP-dependent 2-thiolation of cytidine in position 32 of tRNA, to form 2-thiocytidine (s(2)C32). The sulfur atoms are provided by the cysteine/cysteine desulfurase (IscS) system.
  Evidence for the pathway: by sequence model

Pathway: tRNA modification in Geotalea daltonii (strain DSM 22248 / JCM 15807 / FRC-32) (Geobacter daltonii).
